Cys-tRNA(Pro)/Cys-tRNA(Cys) deacylase YbaK (ybaK, b0481, UniProt P0AAR3)

Organism: Escherichia coli K-12 MG1655
EC: 4.2.-.-
General function: translation
Specific function: Functions in trans to edit the amino acid from incorrectly charged Cys-tRNA(Pro) via a Cys-tRNA(Pro) deacylase activity. May compensate for the lack of Cys-tRNA(Pro) editing by ProRS. Is also able to deacylate Cys-tRNA(Cys), and displays weak deacylase activity in vitro against Gly-tRNA(Gly), as well as, at higher concentrations, some other correctly charged tRNAs. Unlike some of its orthologs it is not able to remove the amino acid moiety from incorrectly charged Ala-tRNA(Pro).

Gene Ontology:
Function: aminoacyl-tRNA editing activity; Cys-tRNA(Pro) hydrolase activity; cytoplasm; lyase activity; regulation of translational fidelity; translation